PdhR regulon
Pseudoalteromonas haloplanktis TAC125, RegPrecise 3

Biological process: Pyruvate metabolism
Effector: Pyruvate
Regulator family: GntR/Others
Regulator locus tag: PSHAa0390
Regulog: PdhR - Alteromonadales
Regulator type: Transcription factor
Regulation mode: repressor
Size: 12 genes in 3 operons
Method: comparative genomics reconstruction; positions are relative to the first gene's start codon

Regulated operons:
- cyoA-cyoB-cyoC-cyoD-cyoE. Site: CTTGGGTTTACCGAT at -79 (score 4.9). Genes: cyoA (PSHAa2231): Cytochrome O ubiquinol oxidase subunit II (EC 1.10.3.-); cyoB (PSHAa2230): Cytochrome O ubiquinol oxidase subunit I (EC 1.10.3.-); cyoC (PSHAa2229): Cytochrome O ubiquinol oxidase subunit III (EC 1.10.3.-); cyoD (PSHAa2228): Cytochrome O ubiquinol oxidase subunit IV (EC 1.10.3.-); cyoE (PSHAa2227): Heme O synthase, protoheme IX farnesyltransferase (EC 2.5.1.-) COX10-CtaB.
- oadG-oadA-oadB. Site: ATTGGTTTTACCAAT at -123 (score 6). Genes: oadG (PSHAa0538): Oxaloacetate decarboxylase gamma chain (EC 4.1.1.3); oadA (PSHAa0539): Oxaloacetate decarboxylase alpha chain (EC 4.1.1.3); oadB (PSHAa0540): Oxaloacetate decarboxylase beta chain (EC 4.1.1.3).
- pdhR-aceE-aceF-lpdA. Site: TTTGGTATGACCAAT at -93 (score 5.8). Genes: pdhR (PSHAa0390): Pyruvate dehydrogenase complex repressor; aceE (PSHAa0391): Pyruvate dehydrogenase E1 component (EC 1.2.4.1); aceF (PSHAa0392): Dihydrolipoamide acetyltransferase component of pyruvate dehydrogenase complex (EC 2.3.1.12); lpdA (PSHAa0393): Dihydrolipoamide dehydrogenase of pyruvate dehydrogenase complex (EC 1.8.1.4).
